hsa-miR-7152-5p
Homo sapiens, miRTarBase

Content: experimentally tested microRNA to target interactions; genes are those of the organism named

Weak evidence from HITS-CLIP, PMID 19536157 (17):
- ARMC10 (armadillo repeat containing 10)
- C8A (complement C8 alpha chain)
- CHMP3 (charged multivesicular body protein 3)
- CYB5R4 (cytochrome b5 reductase 4)
- DHODH (dihydroorotate dehydrogenase (quinone))
- GJB7 (gap junction protein beta 7)
- IDH2 (isocitrate dehydrogenase (NADP(+)) 2)
- KRTAP4-9 (keratin associated protein 4-9)
- MRPS15 (mitochondrial ribosomal protein S15)
- MTRF1L (mitochondrial translation release factor 1 like)
- PDLIM5 (PDZ and LIM domain 5)
- PLEKHM2 (pleckstrin homology and RUN domain containing M2)
- RNF103-CHMP3 (RNF103-CHMP3 readthrough)
- SPRTN (SprT-like N-terminal domain)
- TENT5A (terminal nucleotidyltransferase 5A)
- VAMP1 (vesicle associated membrane protein 1)
- WDR33 (WD repeat domain 33)

Weak evidence from HITS-CLIP, PMID 23313552 (2):
RUNX1, ACACA

Weak evidence from HITS-CLIP, PMID 23706177 (1):
- SAR1A (secretion associated Ras related GTPase 1A)

Weak evidence from HITS-CLIP, PMID 23824327 (55):
CTU1 WT1 GALNT6 PAIP2B KPNA5 EXOC7 FGF10 TXLNB GP2 CYP2U1 TENT5C VMA22 PCDHA4 ARF6 JAGN1 LRRFIP1 UFM1 CCRL2 MAGT1 RIOK3 CDH13 BNC2 AHCY THSD7A MICA
CISD3 TBX4 RANBP2 SP4 ZNF639 PSMC1 ACSBG1 PITPNM3 FGF19 SPA17 ACTR2 SYT7 LILRA2 IRAK4 DNMT3A RBM20 FBXO31 ZNF573 ZNF486 PIP4P2 RAB3IP SASH1 CXCR5 LRRTM2 HOXB5
BMP5 OTOG ABCB11 SYK STARD5

Weak evidence from HITS-CLIP, PMID 27418678 (2):
MAPRE2, ZNF286B

Weak evidence from HITS-CLIP, PMID 28735896 (1):
SLX4

Weak evidence from PAR-CLIP, PMID 20371350 (7):
LARP1, PRKAG1, FEN1, DLC1, PTMA, MRPL19, DUSP3

Weak evidence from PAR-CLIP, PMID 21572407 (8):
- AURKA (aurora kinase A)
- ENPP4 (ectonucleotide pyrophosphatase/phosphodiesterase 4)
- GATA6 (GATA binding protein 6)
- LCOR (ligand dependent nuclear receptor corepressor)
- MESD (mesoderm development LRP chaperone)
- RHOC (ras homolog family member C)
- TNRC6C (trinucleotide repeat containing adaptor 6C)
- ZNF138 (zinc finger protein 138)

Weak evidence from PAR-CLIP, PMID 22012620 (6):
CCND2, DNAJC10, ZNF253, CDK6, NLN, B3GALT5

Weak evidence from PAR-CLIP, PMID 22100165 (2):
- FPR2 (formyl peptide receptor 2)
- PCCA (propionyl-CoA carboxylase subunit alpha)

Weak evidence from PAR-CLIP, PMID 22291592 (1):
- RCOR3 (REST corepressor 3)

Weak evidence from PAR-CLIP, PMID 23446348 (2):
- DSE (dermatan sulfate epimerase)
- DCK (deoxycytidine kinase)

Weak evidence from PAR-CLIP, PMID 23592263 (4):
BBC3 LAMTOR3 NDUFC2-KCTD14 RAB15

Weak evidence from PAR-CLIP, PMID 24398324 (1):
PRX

Weak evidence from PAR-CLIP, PMID 26701625 (6):
- GEM (GTP binding protein overexpressed in skeletal muscle)
- HMGA1 (high mobility group AT-hook 1)
- ICOSLG (inducible T cell costimulator ligand)
- SLIT3 (slit guidance ligand 3)
- TM9SF4 (transmembrane 9 superfamily member 4)
- GANAB (glucosidase II alpha subunit)

Weak evidence from PAR-CLIP, PMID 27292025 (5):
- ADD1 (adducin 1)
- CLSTN2 (calsyntenin 2)
- MEIS1 (Meis homeobox 1)
- SMAD2 (SMAD family member 2)
- ZNF217 (zinc finger protein 217)
